gfra1b (ZFIN:ZDB-GENE-010226-3)
Organism: Danio rerio
Type: Gene Ontology causal activity model

Annotated activities:
- gfra1b acts causally upstream of or within enteric nervous system development [PMID 14660438]